One subsystem of Lesiczka2024 - Genome-scale Metabolic Model Midichloria mitochondrii (BioModels MODEL2404170001), a genome-scale metabolic model of Candidatus Midichloria mitochondrii: 12 reactions and 10 genes.
The model assigns no subsystems; reactions are grouped by the KEGG pathway of their KEGG reaction, so a group may be only a fragment of its pathway.

1. Aspartate transaminase, EC 2.6.1.1
   2-Oxoglutarate + L-Aspartate <=> L-Glutamate + Oxaloacetate  (cytosol)
   Genes: Ir9_Mm_00324

2. Malate dehydrogenase, EC 1.1.1.299, 1.1.1.37
   L-Malate + NAD+ <=> H+ + NADH + Oxaloacetate  (cytosol)
   Genes: Ir9_Mm_01366

3. Fructose-bisphosphate aldolase, EC 4.1.2.13
   D-Fructose 1,6-bisphosphate <=> Dihydroxyacetone phosphate + Glyceraldehyde 3-phosphate  (cytosol)
   Genes: Ir9_Mm_00695

4. Sedoheptulose 1,7-bisphosphate D-glyceraldehyde-3-phosphate-lyase, EC 4.1.2.13
   Sedoheptulose 1,7-bisphosphate <=> Dihydroxyacetone phosphate + D-Erythrose 4-phosphate  (cytosol)

5. Triose-phosphate isomerase, EC 5.3.1.1
   Dihydroxyacetone phosphate <=> Glyceraldehyde 3-phosphate  (cytosol)
   Genes: Ir9_Mm_00996 or Ir9_Mm_01292

6. Glyceraldehyde-3-phosphate dehydrogenase, EC 1.2.1.12, 1.2.1.59
   Glyceraldehyde 3-phosphate + NAD+ + Phosphate <=> 3-Phospho-D-glyceroyl phosphate + H+ + NADH  (cytosol)
   Genes: Ir9_Mm_00995

7. Glyceraldehyde-3-phosphate dehydrogenase (NAD(P)+) (phosphorylating), EC 1.2.1.13, 1.2.1.59
   3-Phospho-D-glyceroyl phosphate + H+ + NADPH => Glyceraldehyde 3-phosphate + NADP+ + Phosphate  (cytosol)
   Genes: Ir9_Mm_00995

8. Phosphoglycerate kinase, EC 2.7.2.3
   3-Phospho-D-glycerate + ATP <=> 3-Phospho-D-glyceroyl phosphate + ADP  (cytosol)
   Genes: Ir9_Mm_00996

9. Malic enzyme (NADP), EC 1.1.1.40
   L-Malate + NADP+ => CO2 + NADPH + Pyruvate  (cytosol)
   Genes: Ir9_Mm_01204

10. Pyruvate,phosphate dikinase., EC 2.7.9.1
   ATP + Phosphate + Pyruvate => AMP + H+ + Phosphoenolpyruvate + Diphosphate  (cytosol)
   Genes: Ir9_Mm_01138

11. Ribulose 5-phosphate 3-epimerase, EC 5.1.3.1
   D-Ribulose 5-phosphate <=> D-Xylulose 5-phosphate  (cytosol)
   Genes: Ir9_Mm_01031

12. Sedoheptulose-bisphosphatase, EC 3.1.3.11, 3.1.3.37
   H2O + Sedoheptulose 1,7-bisphosphate => Phosphate + Sedoheptulose 7-phosphate  (cytosol)
   Genes: Ir9_Mm_00208

Subsystem: Carbon fixation in photosynthetic organisms